3-oxo-(5Z-tetradecenoyl)-CoA + CoA = (3Z)-dodecenoyl-CoA + acetyl-CoA
Rhea reaction RHEA:47460

Left side:
- 3-oxo-(5Z-tetradecenoyl)-CoA [(5Z)-3-oxotetradecenoyl-CoA(4−)]: CHEBI:87707; formula C35H54N7O18P3S, charge -4; SMILES CCCCCCCC/C=C\CC(=O)CC(=O)SCCNC(=O)CCNC(=O)[C@H](O)C(C)(C)COP(=O)([O-])OP(=O)([O-])OC[C@H]1O[C@@H](n2cnc3c(N)ncnc32)[C@H](O)[C@@H]1OP(=O)([O-])[O-]
- CoA [coenzyme A(4−)]: CHEBI:57287; formula C21H32N7O16P3S, charge -4; SMILES CC(C)(COP(=O)([O-])OP(=O)([O-])OC[C@H]1O[C@@H](n2cnc3c(N)ncnc32)[C@H](O)[C@@H]1OP(=O)([O-])[O-])[C@@H](O)C(=O)NCCC(=O)NCCS
Right side:
- (3Z)-dodecenoyl-CoA [cis-dodec-3-enoyl-CoA(4−)]: CHEBI:58543; formula C33H52N7O17P3S, charge -4; SMILES CCCCCCCC/C=C\CC(=O)SCCNC(=O)CCNC(=O)[C@H](O)C(C)(C)COP(=O)([O-])OP(=O)([O-])OC[C@H]1O[C@@H](n2cnc3c(N)ncnc32)[C@H](O)[C@@H]1OP(=O)([O-])[O-]
- acetyl-CoA [acetyl-CoA(4−)]: CHEBI:57288; formula C23H34N7O17P3S, charge -4; SMILES CC(=O)SCCNC(=O)CCNC(=O)[C@H](O)C(C)(C)COP(=O)([O-])OP(=O)([O-])OC[C@H]1O[C@@H](n2cnc3c(N)ncnc32)[C@H](O)[C@@H]1OP(=O)([O-])[O-]
Reaction SMILES (left to right): CCCCCCCC/C=C\CC(=O)CC(=O)SCCNC(=O)CCNC(=O)[C@H](O)C(C)(C)COP(=O)([O-])OP(=O)([O-])OC[C@H]1O[C@@H](N2C=NC3=C2N=CN=C3N)[C@H](O)[C@@H]1OP(=O)([O-])[O-].CC(C)(COP(=O)([O-])OP(=O)([O-])OC[C@H]1O[C@@H](N2C=NC3=C2N=CN=C3N)[C@H](O)[C@@H]1OP(=O)([O-])[O-])[C@@H](O)C(=O)NCCC(=O)NCCS>>CCCCCCCC/C=C\CC(=O)SCCNC(=O)CCNC(=O)[C@H](O)C(C)(C)COP(=O)([O-])OP(=O)([O-])OC[C@H]1O[C@@H](N2C=NC3=C2N=CN=C3N)[C@H](O)[C@@H]1OP(=O)([O-])[O-].CC(=O)SCCNC(=O)CCNC(=O)[C@H](O)C(C)(C)COP(=O)([O-])OP(=O)([O-])OC[C@H]1O[C@@H](N2C=NC3=C2N=CN=C3N)[C@H](O)[C@@H]1OP(=O)([O-])[O-]
Status: approved, chemically balanced.
Gene Ontology function: GO:0003988 acetyl-CoA C-acyltransferase activity
Specific form of: a long-chain fatty acyl-CoA + acetyl-CoA = a long-chain 3-oxo-fatty acyl-CoA + CoA (RHEA:78899)

Enzymes curated in Swiss-Prot (11 proteins, 6 organisms):
- Bos taurus (Bovine): HADHB, Trifunctional enzyme subunit beta, mitochondrial (O46629; physiological direction left-to-right; by similarity)
- Homo sapiens (Human): ACAA1, 3-ketoacyl-CoA thiolase, peroxisomal (P09110; physiological direction left-to-right; curator inference; PMID:2882519); HADHB, Trifunctional enzyme subunit beta, mitochondrial (P55084; physiological direction left-to-right; curator inference; PMID:1550553, PMID:38372965)
- Macaca fascicularis (Crab-eating macaque) (Cynomolgus monkey): HADHB, Trifunctional enzyme subunit beta, mitochondrial (Q8HXX4; physiological direction left-to-right; by similarity)
- Mus musculus (Mouse): Acaa1b, 3-ketoacyl-CoA thiolase B, peroxisomal (Q8VCH0; physiological direction left-to-right; by similarity); Acaa1a, 3-ketoacyl-CoA thiolase A, peroxisomal (Q921H8; physiological direction left-to-right; by similarity); Hadhb, Trifunctional enzyme subunit beta, mitochondrial (Q99JY0; physiological direction left-to-right; by similarity)
- Pan troglodytes (Chimpanzee): HADHB, Trifunctional enzyme subunit beta, mitochondrial (Q5R1W7; physiological direction left-to-right; by similarity)
- Rattus norvegicus (Rat): Acaa1b, 3-ketoacyl-CoA thiolase B, peroxisomal (P07871; physiological direction left-to-right; by similarity); Acaa1a, 3-ketoacyl-CoA thiolase A, peroxisomal (P21775; physiological direction left-to-right; by similarity); Hadhb, Trifunctional enzyme subunit beta, mitochondrial (Q60587; physiological direction left-to-right; by similarity)
